Curated chemical-gene interactions, Comparative Toxicogenomics Database
Organism: organism not stated

The compound binds to protein:
- PTGS1, PTGS2 (PMID 12398900)

Compound: SC 299 (MeSH C409370)
